Caption: Lower branch. Inductive signaling along the dorsoventral axis of the neural tube involves the graded actions of sonic hedgehog (Shh) and Wnt proteins (not shown) secreted by the floor plate and adjacent ventral cells, and the patterned expression of homeodomain (HD) proteins by ventral progenitor cells and post-mitotic neurons. This dorso-ventral patterning pathway recruits expression of the LIM homeodomain proteins Lhx3 and Lhx4 by newly generated motor neurons, assigning a median motor column (MMC) – like identity. In primitive ancestral vertebrates such as the lamprey and hagfish the dominance of this inductive pathway confers all motor neurons with a MMC fate, providing the neural substrate for undulatory locomotor behaviors.Upper branch. Over the course of ∼500 million years of evolution, rostro-caudal inductive signals mediated by retinoids (RA) and fibroblast growth factors (FGF) establish the patterned expression of Hox homeodomain proteins in motor neuron progenitors and post-mitotic motor neurons. The engagement of Hox transcription factors, and an essential Hox accessory factor, FoxP1, drives motor neuron columnar and pool diversification, resulting in the formation of lateral motor column (LMC) neurons and their resident motor pools. This diversification process permits the spinal motor system to innervate the more complex set of peripheral motor targets that characterizes higher vertebrates and underlies intricate tetrapod gait patterns.The key intermediate step in this diversification process is presumed to involve the attenuation of non-canonical Wnt signaling, permitting the generation of motor neurons that lack Lhx3 and Lhx4 expression and progress to a hypaxial motor columnar (HMC) fate (not shown). This ground-state HMC-like column provides the neuronal substrate for the actions of the Hox/FoxP1 transcriptional program. For details, see text and .
Paper: Measured Motion: Searching for Simplicity in Spinal Locomotor Networks. Sten Grillner, et al. Curr Opin Neurobiol. ;19(6):572-586. PMC2951840, F2
Pathway figure: Measured Motion: Searching for Simplicity in Spinal Locomotor Networks
